RPS3A: pathway-derived functional interactions
Reactome functional interaction network. Organism: Homo sapiens.

RPS3A acts on [activation] BMS1, DCAF13, DDX47, DDX49, DDX52, DHX37, EMG1, FBL, IMP3, IMP4, KRR1, MPHOSPH10, NOC4L, NOL6, NOP14, NOP56, NOP58, PDCD11, PWP2, RCL1, RRP36, RRP7A, RRP9, SNU13, TBL3, UTP11, UTP14A, UTP18, UTP20, UTP25, UTP3, UTP6, WDR3, WDR36, WDR46.
RPS3A acts on [catalysis, same complex, shared input] EEF1A1, EIF2S1, EIF2S2, EIF2S3.
RPS3A acts on and is acted on by [catalysis, same complex, same reaction, shared input] RPS11, RPS13, RPS14, RPS15A, RPS16, RPS2, RPS23, RPS24, RPS27, RPS28, RPS5, RPS6, RPS7, RPS8, RPS9.
RPS3A acts on and is acted on by [catalysis, same complex, shared input] FAU, RPL10, RPL10A, RPL11, RPL12, RPL13, RPL13A, RPL14, RPL15, RPL17, RPL18, RPL18A, RPL19, RPL21, RPL22, RPL23, RPL23A, RPL24, RPL26, RPL27, RPL27A, RPL28, RPL29, RPL3, RPL30, RPL31, RPL32, RPL34, RPL35, RPL35A, RPL36, RPL36A, RPL37, RPL37A, RPL38, RPL39, RPL4, RPL41, RPL5, RPL6, RPL7, RPL7A, RPL8, RPL9, RPLP0, RPLP1, RPLP2, RPS10, RPS12, RPS15, RPS17, RPS18, RPS19, RPS20, RPS21, RPS25, RPS26, RPS27A, RPS29, RPS3, RPS4X, RPS4Y1, RPSA, UBA52.
RPS3A is acted on by [activation, same complex, shared input] CSNK1D, CSNK1E.
RPS3A is acted on by [activation, shared input] EIF5.
RPS3A is acted on by [activation] BUD23, DNAJC3, GRSF1.
RPS3A is acted on by [catalysis, same complex, shared input] NOB1, SECISBP2.
RPS3A is acted on by [catalysis] SEC11A, SEC11C, SPCS1, SPCS2, SPCS3.
RPS3A is acted on by [expression control] CEBPB, ELF1.
RPS3A is functionally linked, without direction, to [same complex, shared input] CASC3, DDOST, EEFSEC, EIF1AX, EIF3A, EIF3B, EIF3C, EIF3D, EIF3E, EIF3F, EIF3G, EIF3H, EIF3I, EIF3J, EIF3K, EIF3L, EIF3M, EIF4A1, EIF4A2, EIF4A3, EIF4B, EIF4E, EIF4G1, EIF4H, EIF5B, ETF1, GSPT1, GSPT2, IMPACT, MAGOH, MAGOHB, NCBP1, NCBP2, PABPC1, PPP2CA, PPP2R1A, PPP2R2A, RBM8A, RNPS1, RPN1, RPN2, SEC61B, SEC61G, SMG1, SMG5, SMG6, SMG7, SMG8, SMG9, SRP14, SRP19, SRP54, SRP68, SRP72, SRP9, SRPRA, SRPRB, SSR1, SSR2, SSR3, SSR4, TRAM1, UPF1, UPF2, UPF3A, UPF3B.
RPS3A is functionally linked, without direction, to [same complex] BYSL, EIF2AK4, GCN1, LTV1, PNO1, RIOK1, RIOK2, RPP14, RPP21, RPP25, RPP30, RPP38, RPP40, TSR1.
RPS3A is functionally linked, without direction, to [same reaction] FCF1, FTSJ3, HEATR1, NIP7, NOL11, RPS27L, UTP15, UTP4, WDR43, WDR75.
RPS3A is functionally linked, without direction, to [shared input] DCP1A, EEF2, PNRC2, RIOK3.